Automatic matches of the figure's words to Homo sapiens gene names (unchecked): VPS13A, RAC1, PAK1, XK
Automatic matches of the figure's words to Mus musculus gene names (unchecked): Vps13a, Rac1, Pak1, cma, Ps, Xk

Caption: VPS13A is a peripheral membrane protein likely to follow the secretory pathway via Golgi and trans-Golgi network (TGN) to the plasma membrane (PM). VPS13A may be endocytosed thus coating and/or tethering early or recycling endosomes (EE/RE). It may then translocate to multivesicular bodies (MVB), late endosomes (LE) and lysosomes (Ly), respectively. Alternatively, it may take the direct route from TGN to MVB that is regulated by ESCRT proteins or in the retrograde direction regulated by GARP proteins. Lack of VPS13A may impair the function of the MVB/LE/Ly compartment and the associated autophagic flux via phagophores (Php), autophagosomes (APh) and autolysosomes (ALy), thus leading to lysosomal storage disease-like conditions. Likewise, chaperone-mediated autophagy (CMA) will be impaired, which leads to inefficient elimination of toxic protein aggregates. Moreover, inefficient mitophagy of reactive oxygen radical (ROS)-damaged mitochondria (MT) will lead to cell death. In ChAc erythrocytes, the Src-family kinase Lyn is overactive thus leading to aberrant PM-cytoskeleton association, whereas phosphatidylinositol 3-kinase (PI3K/VPS34) activity is low. Downstream signaling via Rac1 and PAK1 leads to depolymerization of cortical actin filaments thus explaining the red cell shape change. Low PI3K activity reduces phosphorylation of Proteinkinase B (PKB/AKT) and Bcl2-Antagonist of cell Death (BAD) thus inducing Bcl2-dependent apoptosis. AKT is an activator of the mammalian Target of Rapamycin (mTOR), which is a key regulator of autophagy. The XK protein is an integral membrane protein at the PM of erythroid cells and perinuclear endosomes in neurons. It is hypothesized to be involved in the maintenance of phospholipid asymmetry, particularly of phosphatidylserine (PS). PS plays an important role in apoptotic signaling, endocytic sorting and recycling, retrograde membrane traffic, and may play a role in the synthesis of sphingolipids. Due to the similarity of XK with CED8, it is hypothesized that XK may be involved in cytochrome c (Cyt c)-induced caspase activation downstream of CED3. VPS13A pathways are highlighted in blue, while XK pathways are marked in red.
Paper: Brain, blood, and iron: Perspectives on the roles of erythrocytes and iron in neurodegeneration. Rainer Prohaska, et al. Neurobiol Dis. ;46(3):607-624. PMC3352961, F3
Pathway figure: Brain, blood, and iron: Perspectives on the roles of erythrocytes and iron in neurodegeneration
